A lipid-related gene of Arabidopsis thaliana (LIPID MAPS Proteome Database).

EC Number: 1.2.4.1
Catalytic Activity: Pyruvate + [dihydrolipoyllysine-residue acetyltransferase] lipoyllysine = [dihydrolipoyllysine-residue acetyltransferase] S-acetyldihydrolipoyllysine + CO(2).
Cofactor: Name=thiamine diphosphate; Xref=ChEBI:CHEBI:58937; Evidence={ECO:0000250};
Function: The pyruvate dehydrogenase complex catalyzes the overall conversion of pyruvate to acetyl-CoA and CO(2). It contains multiple copies of three enzymatic components: pyruvate dehydrogenase (E1), dihydrolipoamide acetyltransferase (E2) and lipoamide dehydrogenase (E3) (By similarity). {ECO:0000250}.
Subcellular Location: Plastid, chloroplast {ECO:0000305}.
Subunit: Tetramer of 2 alpha and 2 beta subunits. {ECO:0000250}.
KEGG pathways: Carbon metabolism; Citrate cycle (TCA cycle); Glycolysis / Gluconeogenesis
GO function: pyruvate dehydrogenase (acetyl-transferring) activity (IEA); zinc ion binding (IDA)
GO process: glycolytic process (IEA); pollen tube development (IMP)
GO component: chloroplast (IDA); chloroplast envelope (IDA)
Domains: Thiamin diphosphate-binding fold; Transketolase, C-terminal; Transketolase, C-terminal/Pyruvate-ferredoxin oxidoreductase, domain II; Transketolase-like, pyrimidine-binding domain

Together, these records describe AT2G34590, pyruvate dehydrogenase E1 component subunit beta (Arabidopsis thaliana).